Regulated entity: PSMC5
Type: protein
Organism: Homo sapiens
Identifier: P62195
Protein name: 26S proteasome regulatory subunit 8

Curated causal relations that act on it:
- HERC1 (Probable E3 ubiquitin-protein ligase HERC1) down-regulates the quantity of PSMC5 by ubiquitination.
  Evidence (PMID 34446601; Homo sapiens): HERC1 interacts with and ubiquitinates nascent PSMC5. PSMC5 produced in the absence of PAAF1 is presumably misfolded (consistent with its aggregation in the PURE system), triggering PSMC5 degradation by a HERC1-independent pathway.